Organism: Bos taurus

Pathways
Phosphatidylethanolamine Biosynthesis PE(22:1(13Z)/22:5(7Z,10Z,13Z,16Z,19Z)) (SMP0082642); Phosphatidylethanolamine Biosynthesis PE(22:1(13Z)/22:6(4Z,7Z,10Z,13Z,16Z,19Z)) (SMP0082643); Phosphatidylethanolamine Biosynthesis PE(22:1(13Z)/24:0) (SMP0082644); Phosphatidylethanolamine Biosynthesis PE(22:1(13Z)/24:1(15Z)) (SMP0082645); Phosphatidylethanolamine Biosynthesis PE(22:2(13Z,16Z)/22:2(13Z,16Z)) (SMP0082646); Phosphatidylethanolamine Biosynthesis PE(22:2(13Z,16Z)/22:4(7Z,10Z,13Z,16Z)) (SMP0082647); Phosphatidylethanolamine Biosynthesis PE(22:2(13Z,16Z)/22:5(4Z,7Z,10Z,13Z,16Z)) (SMP0082648); Phosphatidylethanolamine Biosynthesis PE(22:2(13Z,16Z)/22:5(7Z,10Z,13Z,16Z,19Z)) (SMP0082649); Phosphatidylethanolamine Biosynthesis PE(22:2(13Z,16Z)/22:6(4Z,7Z,10Z,13Z,16Z,19Z)) (SMP0082650); Phosphatidylethanolamine Biosynthesis PE(22:2(13Z,16Z)/24:0) (SMP0082651); Phosphatidylethanolamine Biosynthesis PE(22:2(13Z,16Z)/24:1(15Z)) (SMP0082652); Phosphatidylethanolamine Biosynthesis PE(22:4(7Z,10Z,13Z,16Z)/22:4(7Z,10Z,13Z,16Z)) (SMP0082653); Phosphatidylethanolamine Biosynthesis PE(22:4(7Z,10Z,13Z,16Z)/22:5(4Z,7Z,10Z,13Z,16Z)) (SMP0082654); Phosphatidylethanolamine Biosynthesis PE(22:4(7Z,10Z,13Z,16Z)/22:5(7Z,10Z,13Z,16Z,19Z)) (SMP0082655); Phosphatidylethanolamine Biosynthesis PE(22:4(7Z,10Z,13Z,16Z)/22:6(4Z,7Z,10Z,13Z,16Z,19Z)) (SMP0082656); Phosphatidylethanolamine Biosynthesis PE(22:4(7Z,10Z,13Z,16Z)/24:0) (SMP0082657); Phosphatidylethanolamine Biosynthesis PE(22:4(7Z,10Z,13Z,16Z)/24:1(15Z)) (SMP0082658); Phosphatidylethanolamine Biosynthesis PE(22:5(4Z,7Z,10Z,13Z,16Z)/22:5(4Z,7Z,10Z,13Z,16Z)) (SMP0082659); Phosphatidylethanolamine Biosynthesis PE(22:5(4Z,7Z,10Z,13Z,16Z)/22:5(7Z,10Z,13Z,16Z,19Z)) (SMP0082660); Phosphatidylethanolamine Biosynthesis PE(22:5(4Z,7Z,10Z,13Z,16Z)/22:6(4Z,7Z,10Z,13Z,16Z,19Z)) (SMP0082661); Phosphatidylethanolamine Biosynthesis PE(22:5(4Z,7Z,10Z,13Z,16Z)/24:0) (SMP0082662); Phosphatidylethanolamine Biosynthesis PE(22:5(4Z,7Z,10Z,13Z,16Z)/24:1(15Z)) (SMP0082663); Phosphatidylethanolamine Biosynthesis PE(22:5(7Z,10Z,13Z,16Z,19Z)/22:5(7Z,10Z,13Z,16Z,19Z)) (SMP0082664); Phosphatidylethanolamine Biosynthesis PE(22:5(7Z,10Z,13Z,16Z,19Z)/22:6(4Z,7Z,10Z,13Z,16Z,19Z)) (SMP0082665); Phosphatidylethanolamine Biosynthesis PE(22:5(7Z,10Z,13Z,16Z,19Z)/24:0) (SMP0082666); Phosphatidylethanolamine Biosynthesis PE(22:5(7Z,10Z,13Z,16Z,19Z)/24:1(15Z)) (SMP0082667); Phosphatidylethanolamine Biosynthesis PE(22:6(4Z,7Z,10Z,13Z,16Z,19Z)/22:6(4Z,7Z,10Z,13Z,16Z,19Z)) (SMP0082668); Phosphatidylethanolamine Biosynthesis PE(22:6(4Z,7Z,10Z,13Z,16Z,19Z)/24:0) (SMP0082669); Phosphatidylethanolamine Biosynthesis PE(22:6(4Z,7Z,10Z,13Z,16Z,19Z)/24:1(15Z)) (SMP0082670); Phosphatidylethanolamine Biosynthesis PE(24:0/24:0) (SMP0082671); Phosphatidylethanolamine Biosynthesis PE(24:0/24:1(15Z)) (SMP0082672); Phosphatidylethanolamine Biosynthesis PE(24:1(15Z)/24:1(15Z)) (SMP0082673); Phosphatidylethanolamine from ethanolamine: step 3/3; Phospholipid metabolism

Protein: Ethanolaminephosphotransferase 1 (gene SELI, UniProt Q17QM4, BMDBP00391) (part 6 of 6)